Organism: Homo sapiens
Source: UniProt tissue, tissue

Members (2):
- CYP3A4, SLC30A7

Category: Epithelium of the small intestine